Dysfunctional Autophagy leads to Emphysema
Key event relationship 2676, AOP-Wiki
Upstream event: Dysfunctional Autophagy
Downstream event: Emphysema

Part of:
- Adverse outcome pathway of PM-induced respiratory toxicity (AOP 452)